EC 5.3.4.1: protein disulfide-isomerase (BRENDA) (part 13 of 20)
Reaction: catalyses the rearrangement of -S-S- bonds in proteins

Variants (continued):
- F258A strongly reduced binding of DELTA-somatostatin; Homo sapiens [Pirneskoski 2004]
- F258I no binding of DELTA-somatostatin; Homo sapiens [Pirneskoski 2004]
- F258W reduced binding of DELTA-somatostatin; Homo sapiens [Pirneskoski 2004]
- F258W/I272A (the mutant shows stronger binding of signal peptide peptidase, SPP, than the wild-type enzyme. PDI F258W/I272A-myc competes with endogenous PDI for SPP and remains attached to SPP, leading to a reduced pool of SPP available for US2-mediated degradation of MHC class I); Homo sapiens [Lee 2010a]
- F299W (site-directed mutagenesis, the mutation reduces the interaction between the two chaperones ERP-57 and CANX, but no difference between wild-type and mutant ERP-57 chaperone is observed, even when CANX is additionally transfected, in plasma membrane expression of the enzyme, overview); Homo sapiens [Ayala Yanez 2010]
- F449A 63% of wild-type 4-hydroxylase activity; Homo sapiens [Koivunen 1999]
- F449E 9% of wild-type 4-hydroxylase activity; Homo sapiens [Koivunen 1999]
- F449R (mutation in the last alpha helix of domain a', 7.5-8fold reduced appearance rate of folding product RNase A); Homo sapiens [Ruoppolo 2003]
- F449R no 4-hydroxylase activity, 85% and 93% of wild-type isomerase and reductase activity, respectively; Homo sapiens [Koivunen 1999]
- F449W (no DELTA-somatostatin binding); Homo sapiens [Klappa 2000]
- F449W 59%, 133% and 94% of wild-type 4-hydroxylase, isomerase and reductase activity, respectively; Homo sapiens [Koivunen 1999]
- F449Y (binds DELTA-somatostatin like wild-type); Homo sapiens [Klappa 2000]
- F449Y 79%, 42% and 87% of wild-type 4-hydroxylase, isomerase and reductase activity, respectively; Homo sapiens [Koivunen 1999]
- F452R 115% of wild-type 4-hydroxylase activity; Homo sapiens [Koivunen 1999]
- F454A (binds DELTA-somatostatin like wild-type); Homo sapiens [Klappa 2000]
- G36A (Mutagenesis of Trp34 to Ser and Gly36 to Ala has little effect on activity. Mutagenesis of amino acid residues within the active site sequence, Trp34 to a Ser and Gly36 to an Ala has little effect on activity); Rattus norvegicus [Noiva 1994]
- G448R (binds DELTA-somatostatin like wild-type); Homo sapiens [Klappa 2000]
- G448R 43%, 85% and 93% of wild-type 4-hydroxylase, isomerase and reductase activity, respectively; Homo sapiens [Koivunen 1999]
- G87S (site-directed mutagenesis, unaltered Pipe processing efficiency compared to the wild-type enzyme); Drosophila melanogaster [Barnewitz 2004]
- H278L (the mutant protein does not have an appreciable E2-binding activity); Homo sapiens [Fu 2011]
- H37P (Mutagenesis of His37 to a Pro causes almost complete loss of activity); Rattus norvegicus [Noiva 1994]
- H59Y (site-directed mutagenesis, unaltered Pipe processing efficiency compared to the wild-type enzyme); Drosophila melanogaster [Barnewitz 2004]
- I196W (site-directed mutagenesis, the ERp27 mutant shows a structure and ERp57 binding similar to the wild-type enzyme); Homo sapiens [Alanen 2006]
- I272A (the mutant shows similar proteinase K sensitivity like the wild type protein. The mutant shows significantly lower potency than wild type PDI in suppressing aggregation of denatured rhodanese); Homo sapiens [Wang 2010]
- I272A no binding of DELTA-somatostatin; Homo sapiens [Pirneskoski 2004]
- I272L no binding of DELTA-somatostatin; Homo sapiens [Pirneskoski 2004]
- I272N no binding of DELTA-somatostatin; Homo sapiens [Pirneskoski 2004]
- I272Q no binding of DELTA-somatostatin; Homo sapiens [Pirneskoski 2004]
- I272W no binding of DELTA-somatostatin; Homo sapiens [Pirneskoski 2004]
- I438E 79% of wild-type 4-hydroxylase activity; Homo sapiens [Koivunen 1999]
- K246A reduced binding of DELTA-somatostatin; Homo sapiens [Pirneskoski 2004]
- K259A binds DELTA-somatostatin like wild-type; Homo sapiens [Pirneskoski 2004]
- K274A (site-directed mutagenesis, the mutant shows affected interaction with calnexin); Homo sapiens [Kozlov 2006]
- K326E (the mutant shows 56% of wild type activity); Homo sapiens [Yang 2014]
- K326E/E431K (the mutant shows 82.2% of wild type activity); Homo sapiens [Yang 2014]
- K332A (site-directed mutagenesis, the mutant shows binding affinity with calnexin identical to wild-type enzyme); Homo sapiens [Kozlov 2006]
- K401Q (the mutant shows about 1.5fold less activity than the wild type enzyme); Homo sapiens [Caba 2018]
- K450A (binds DELTA-somatostatin like wild-type); Homo sapiens [Klappa 2000]
- K450A 113% of wild-type 4-hydroxylase activity; Homo sapiens [Koivunen 1999]
- K451A 74% of wild-type 4-hydroxylase activity; Homo sapiens [Koivunen 1999]
- K56G (the mutant shows reduced reductase and oxidase activities compared to the recombinant wild type enzyme PDI-A); Arabidopsis thaliana [Remelli 2017]
- K57A/K401A (the mutant shows about 4fold less activity than the wild type enzyme); Homo sapiens [Caba 2018]
- K57E/K401E (the mutant shows about 7fold less activity than the wild type enzyme); Homo sapiens [Caba 2018]
- K57Q (the mutant shows about 1.5fold less activity than the wild type enzyme); Homo sapiens [Caba 2018]
- K57Q/K401Q (the mutant shows about 2.5fold less activity than the wild type enzyme); Homo sapiens [Caba 2018]
- K58S (site-directed mutagenesis, unaltered Pipe processing efficiency compared to the wild-type enzyme); Drosophila melanogaster [Barnewitz 2004]
- K84D (site-directed mutagenesis, decreased Pipe processing efficiency compared to the wild-type enzyme); Drosophila melanogaster [Barnewitz 2004]
- K84N (site-directed mutagenesis, unaltered Pipe processing efficiency compared to the wild-type enzyme); Drosophila melanogaster [Barnewitz 2004]
- K84S (site-directed mutagenesis, unaltered Pipe processing efficiency compared to the wild-type enzyme); Drosophila melanogaster [Barnewitz 2004]
- L219S/E212Q (site-directed mutagenesis, decreased Pipe processing efficiency compared to the wild-type enzyme); Drosophila melanogaster [Barnewitz 2004]
- L232K (site-directed mutagenesis, increased Pipe processing efficiency compared to the wild-type enzyme); Drosophila melanogaster [Barnewitz 2004]
- L242A binds DELTA-somatostatin like wild-type; Homo sapiens [Pirneskoski 2004]
- L242T strongly reduced binding of DELTA-somatostatin; Homo sapiens [Pirneskoski 2004]
- L244A reduced binding of DELTA-somatostatin; Homo sapiens [Pirneskoski 2004]
- L244W strongly reduced binding of DELTA-somatostatin; Homo sapiens [Pirneskoski 2004]
- L255A binds DELTA-somatostatin like wild-type; Homo sapiens [Pirneskoski 2004]
- L255R reduced binding of DELTA-somatostatin; Homo sapiens [Pirneskoski 2004]
- L343A (the mutant is more sensitive to proteinase K than wild type enzyme. The mutant shows the same chaperone activity as that of wild type PDI); Homo sapiens [Wang 2010]
- L39R (Mutagenesis of Lys39 to an Arg results in only a modest loss of activity); Rattus norvegicus [Noiva 1994]
- L446E 107% of wild-type 4-hydroxylase activity; Homo sapiens [Koivunen 1999]
- L453E (no DELTA-somatostatin binding); Homo sapiens [Klappa 2000]
- L453E 13%, 23% and 48% of wild-type 4-hydroxylase, isomerase and reductase activity, respectively; Homo sapiens [Koivunen 1999]
- P106D (site-directed mutagenesis, similar to the wild-type enzyme, altered conformation); Drosophila melanogaster [Barnewitz 2004]
- P235G (the mutant shows 61.3% of wild type activity); Homo sapiens [Yang 2014]
- P245K no full length protein; Homo sapiens [Pirneskoski 2004]
- Q265L (the mutant displays similar E2-binding activity as the corresponding wild type proteins); Homo sapiens [Fu 2011]
- Q265L/H278L (the mutant protein does not have any E2-binding activity); Homo sapiens [Fu 2011]
- R120D (less than 2% of wild-type activity in NRCSQGSCWN oxidation assay); Homo sapiens [Lappi 2003]
- R120K (71% of wild-type activity in NRCSQGSCWN oxidation assay); Homo sapiens [Lappi 2003]
- R120Q (26% of wild-type activity in NRCSQGSCWN oxidation assay); Homo sapiens [Lappi 2003]
- R120S (40% of wild-type activity in NRCSQGSCWN oxidation assay); Homo sapiens [Lappi 2003]
- R215A (site-directed mutagenesis, unaltered Pipe processing efficiency but eliminated Pipe targeting compared to the wild-type enzyme); Drosophila melanogaster [Barnewitz 2004]
- R218D (site-directed mutagenesis, increased Pipe processing efficiency compared to the wild-type enzyme); Drosophila melanogaster [Barnewitz 2004]
- R280A (site-directed mutagenesis, the mutant shows a structure reduced binding of ERp27, wild-type and mutants, as compared to the wild-type ERp57); Homo sapiens [Alanen 2006]
- R282A (site-directed mutagenesis, the mutant shows affected interaction with calnexin); Homo sapiens [Kozlov 2006]
- R41S (site-directed mutagenesis, sligtly reduced dimerization of the mutant and processing of Pipe); Drosophila melanogaster [Barnewitz 2004]
- R444A (binds DELTA-somatostatin like wild-type); Homo sapiens [Klappa 2000]
- R444A 43%, 83% and 79% of wild-type 4-hydroxylase, isomerase and reductase activity, respectively; Homo sapiens [Koivunen 1999]
- R97E (the mutant shows 68.2% of wild type activity); Homo sapiens [Yang 2014]
- S249A reduced binding of DELTA-somatostatin; Homo sapiens [Pirneskoski 2004]
- S249K binds DELTA-somatostatin like wild-type; Homo sapiens [Pirneskoski 2004]
- S256D reduced binding of DELTA-somatostatin; Homo sapiens [Pirneskoski 2004]
- T25K (site-directed mutagenesis, unaltered Pipe processing efficiency compared to the wild-type enzyme); Drosophila melanogaster [Barnewitz 2004]
- T63K (site-directed mutagenesis, unaltered Pipe processing efficiency compared to the wild-type enzyme); Drosophila melanogaster [Barnewitz 2004]
- V220I binds DELTA-somatostatin like wild-type; Homo sapiens [Pirneskoski 2004]
- V28D (site-directed mutagenesis, monomeric mutant, no dimerization, mutant aggregates); Drosophila melanogaster [Barnewitz 2004]
- V28Y (site-directed mutagenesis, monomeric mutant, no dimerization, mutant aggregates); Drosophila melanogaster [Barnewitz 2004]
- V437D 102% of wild-type 4-hydroxylase activity; Homo sapiens [Koivunen 1999]
- W128F (95% of wild-type activity in NRCSQGSCWN oxidation assay); Homo sapiens [Lappi 2003]
- W34S (Mutagenesis of Trp34 to Ser and Gly36 to Ala has little effect on activity. Mutagenesis of amino acid residues within the active site sequence, Trp34 to a Ser and Gly36 to an Ala has little effect on activity); Rattus norvegicus [Noiva 1994]
- Y53S (site-directed mutagenesis, decreased Pipe processing efficiency compared to the wild-type enzyme); Drosophila melanogaster [Barnewitz 2004]
- Y55K (site-directed mutagenesis, mutant shows increased affinity for substrate Pipe but decreased processing efficiency compared to the wild-type enzyme); Drosophila melanogaster [Barnewitz 2004]
- Y55K/D31N/R41S (site-directed mutagenesis, slightly decreased Pipe processing efficiency compared to the wild-type enzyme); Drosophila melanogaster [Barnewitz 2004]
- Y55S (site-directed mutagenesis, decreased Pipe processing efficiency compared to the wild-type enzyme); Drosophila melanogaster [Barnewitz 2004]
- Y86F (site-directed mutagenesis, unaltered Pipe processing efficiency compared to the wild-type enzyme); Drosophila melanogaster [Barnewitz 2004]
- Y86L (site-directed mutagenesis, highly decreased Pipe processing efficiency compared to the wild-type enzyme); Drosophila melanogaster [Barnewitz 2004]
- Y86Q (site-directed mutagenesis, highly decreased Pipe processing efficiency compared to the wild-type enzyme); Drosophila melanogaster [Barnewitz 2004]
- Y86S (site-directed mutagenesis, unaltered Pipe processing efficiency compared to the wild-type enzyme); Drosophila melanogaster [Barnewitz 2004]

Subunits:
- CYO1 has a C4-type zinc finger domain, putative enzyme topology, overview; Arabidopsis thaliana [Shimada 2007]
- ERp27 is a two-domain protein homologous to the non-catalytic b and b' domains of protein disulfide isomerase, domain structure, thioredoxin site structure and involved residues, overview; Homo sapiens [Alanen 2006]
- GmPDIL-3a and GmPDIL-3b are plant endoplasmic reticulum PDI family proteins containing the nonclassic redox center motif CXXS? C; Glycine max [Iwasaki 2009]
- PDI can directly interact with estrogen receptor alpha, but it does not interact with estrogen receptor beta; Homo sapiens [Fu 2008]
- PDI consist of 2 catalytically active domains, a and a', and two inactive ones b and b', all four domains have a thioredoxin fold, domain b' contains he primary peptide binding site; Homo sapiens [Ruoppolo 2003]
- PDI domain organization, 5 domains a, b, b', a', and c, domains a and a' are homologous to thioredoxin and both have an independent active site, each active site contains 2 cysteine residues within the sequence WCGHCK, domain structure and electrostatic surface, overview; Rattus norvegicus [Wilkinson 2004]
- PDI domain organization, 5 domains a, b, b', a', and c, the acidic C-terminal domain c, residues 463-491, stabilizes the chaperone function of the enzyme; Homo sapiens [Tian 2004]
- PDI domain organization, Eug1p, Mpd1p, Mpd2p, and Eps1p have only one catalytic domain with 2 cysteines, overview; Saccharomyces cerevisiae [Wilkinson 2004]
- PDI domain organization, domains a, b, b', a', PDI and P5 contain both two thioredoxin-like domains, domains a and a', at the N-terminus and the C-terminus, respectively, are homologous to thioredoxin and both have an independent active site, each active site contains 2 cysteine residues within the sequence WCGHCK, overview; Homo sapiens [Wilkinson 2004]
- PDI domain organization, overview; Escherichia coli, Bos taurus [Wilkinson 2004]
- PDI domain structure, overview; Chlamydomonas reinhardtii, Escherichia coli, Arabidopsis thaliana, Homo sapiens, Saccharomyces cerevisiae [Gruber 2006]
- PDIp exists predominantly as monomer under reducing conditions, but the dimeric form is significantly increased following the removal of the reducing agent, due to the formation of an inter-subunit disulfide bond. The oxidized PDIp exposes more hydrophobic patches and is more sensitive to protease digestion. The formation of the inter-subunit disulfide bond is mainly contributed by its non-active cysteine residue C4. The formation of the inter-subunit disulfide bond is redox-dependent and is favored under oxidizing conditions. PDIp can function as a chaperone to form stable complexes with various non-native cellular proteins, particularly under oxidizing conditions; Homo sapiens [Fu 2009a]
- a multidomain protein, tertiary structure and function analysis under pressure conditions above 100 MPa, overview; Bos taurus [Ado 2006]
- comparison of structures of b and b' domains and the bb' fragments of ERp57 and ERp72, modelling, overview; Rattus norvegicus [Kozlov 2009]
- determination and analysis of the crystal structure of the bb domains of ERp57, overview; Homo sapiens [Kozlov 2006]
- domain arrangement: two catalytically inactive thioredoxin domains inserted between two catalytically active thioredoxin domains and an acidic C-terminal tail, the four thioredoxin domains form the shape of a twisted U with the active sites facing each other across the long sides, the inside surface is enriched in hydrophobic residues facilitating interactions with misfolded proteins, all 5 domains of PDI are required for full catalytic activity; Saccharomyces cerevisiae [Tian 2006]
- domain organization of PDI, overview; Amblyomma variegatum [Knizetova 2006]
- domain structure of isozymes, comparison, overview; Homo sapiens [Maattanen 2006]
- in solution at low concentration, enzyme comprises mainly monomers. At increasing concentrations, fractions of dimers and higher order oligomers are observed. Oligomerization is not driven by formation of intermolecular disulfide bonds, but by non-covalent interactions; Oldenlandia affinis [Gruber 2009]
- isoform PDIL-1 associates with the precursor of a seed storage protein, proglycinin, and with the alpha' subunit of the seed storage protein beta-conglycinin; Glycine max [Kamauchi 2008]
- isoform PDIL-2 associates with the precursor of a seed storage protein, proglycinin, and with the alpha' subunit of the seed storage protein beta-conglycinin; Glycine max [Kamauchi 2008]
- isozyme domain structure, overview; Caenorhabditis elegans [Winter 2007]
- non-active site cysteines form a disulfide bridge that is stable even under very reducing environment destabilizing the N-terminal active site disulfide which becomes a 18fold better oxidant by this way; Saccharomyces cerevisiae [Wilkinson 2005]
- primary and secondary PDi structure analysis, overview; Oldenlandia affinis [Gruber 2007]
- protein disulfide isomerase-related chaperone Wind contains a thioredoxin fold domain and a C-terminal D-domain unique in PDI-D proteins; Drosophila melanogaster [Barnewitz 2004]
- reconstitution of the Ero1-Lalpha/protein disulfide isomerase oxidative folding system in vitro. The a' domain of protein disulfide isomerase is much more active than the a domain in Ero1-Lalpha-mediated folding. The minimal element for binding to Ero1-Lalpha are core element b, linker x and the a domain; Homo sapiens [Wang 2009]
- structural analysis and comparison of PDIs from different Plasmodium species; Plasmodium falciparum, Plasmodium berghei, Plasmodium vivax, Plasmodium knowlesi, Plasmodium yoelii [Mahajan 2006]
- structure determination and molecular modeling, overview; Plasmodium chabaudi [Novo 2009]
- the PDIA3 sequence contains two PDI-typical thioredoxin active sites of WCGHC; Salmo salar [Huang 2009]
- the catalytic domain, residues 88-231, shows a thioredoxin fold with a helical insert; Escherichia coli [Heras 2004]
- the catalytic domains a and a' are responsible for the oxidase and the isomerase activity, respectively; Saccharomyces cerevisiae [Xiao 2004]
- the enzyme has a modular structure with four thioredoxin-like domains, a, b, b', and a', along with a C-terminal extension. The homologous a and a' domains contain one cysteine pair in their active site directly involved in thiol-disulfide exchange reactions, while the b' domain putatively provides a primary binding site for unstructured regions of the substrate polypeptides, structure determination and analysis by NMR and small-angle X-ray scattering methods, domain arrangements and redox behaviour, overview; Humicola insolens [Serve 2010]
- the enzyme molecule has four domains a,a', b, and b', each possessing a thioredoxin fold, the domain a and a' show catalytic sites with the Cys-Gly-His-Cys motif, the b and b' domains possess substrate binding sites, domains b' and a' are linked via linker x, and the enbzyme also posseses a C-terminal acidic alpha-helix containing the endoplasmic reticulum retention signal, domain structure, overview; Mus musculus, Homo sapiens [Okada 2010]
- the enzyme molecule has four domains a,a', b, and b', each possessing a thioredoxin fold, the domain a and a' show catalytic sites with the Cys-Gly-His-Cys motif, the b and b' domains possess substrate binding sites, domains b' and a' are linked via linker x, and the enzyme also posseses a C-terminal acidic alpha-helix containing the endoplasmic reticulum retention signal, domain structure, overview; Rattus norvegicus [Okada 2010]
- the enzyme structure contains two thioredoxin-like domains, a and a', and an ERp29c domain, determination by peptide mapping with either trypsin or V8 protease, domain structures, overview; Glycine max [Wadahama 2007]
- the four domains a, b, b', and a' are arranged in an annular manner; Homo sapiens [Li 2005]
- the protein disulfide isomerase exhibits a saturable, substrate binding site. NMR structural analysis of peptide binding pocket of b and b' domains, and interaction analysis of b and b' domains of PDI, the b' domain tends to form dimers, while the b domain moderates the tendency of the b' domain to dimerize and significantly slows interconversion, overview; Homo sapiens [Denisov 2009]
- the two catalytic domains of PDIp, a and a', which contain the WCGHC and WCTHC motifs, respectively, may be responsible for its enzymatic activity, whereas the two non-catalytic domains, b and b', may be involved in substrate-binding; Homo sapiens [Fu 2010]
- tryptic peptide preparation and analysis by MALDI-MS/MS and LC-ESI-MS/MS methods, peptide mapping and amino acid sequence determination, sequence comparison, overview; Conus amadis [Gowd 2007]
- x * 14000, SDS-PAGE; Arabidopsis thaliana [Remelli 2017]
- x * 15000, isozyme pdi-15, SDS-PAGE; Leishmania amazonensis [Hong 2007]
- x * 25910, calculation from nucleotide sequence; Dickeya chrysanthemi [Shevchik 1994]
- x * 26032, calculated from sequence; Saccharolobus solfataricus [Pedone 2006]
- x * 27300, calculated from amino acid sequence; Chlamydomonas reinhardtii [Filonova 2013]
- x * 27700, ERp27, SDS-PAGE; Homo sapiens [Alanen 2006]
- x * 30000, His6-tagged enzyme, SDS-PAGE; Chlamydomonas reinhardtii [Filonova 2013]
- x * 39490, sequece calculation; Schizosaccharomyces pombe [Kim 2006]
- x * 40000, isoform PDIL4D, SDS-PAGE; Triticum aestivum [Kimura 2015]
- x * 40000, isozyme pdi-40, SDS-PAGE; Leishmania amazonensis [Hong 2007]
- x * 45000, recombinant PDI-1, SDS-PAGE, x * 80000, recombinant PDI-2, SDS-PAGE; Trypanosoma brucei [Rubotham 2005]
- x * 47000, isoform PDIL5A, SDS-PAGE; Triticum aestivum [Kimura 2015]
- x * 47000, isozyme pdi-47, SDS-PAGE; Leishmania amazonensis [Hong 2007]
- x * 47400, calculated from amino acid sequence; Arabidopsis thaliana [Yuen 2016]
- x * 47850, sequence calculation; Haemaphysalis longicornis [Liao 2007]
- x * 48000, SDS-PAGE; Arabidopsis thaliana [Yuen 2016]
- x * 48074, PDI-P5, sequence calculation, x * 56859, PDIA3, sequence calculation; Sus scrofa [Akama 2010]
- x * 50000, SDS-PAGE; Arabidopsis thaliana, Rattus norvegicus, Homo sapiens, Conus caracteristicus, Conus coronatus, Conus ebraeus, Conus lividus, Conus miles, Conus quercinus, Conus striatus, Conus tessulatus, Conus textile, Conus varius, Conus vexillum, Conus planorbis [Fan 2018, Wang 2015, Yang 2014, Wang 2017]
- x * 50200, SDS-PAGE; Triticum aestivum [Cao 2017]
- x * 52000, isozyme pdi-52, SDS-PAGE; Leishmania amazonensis [Hong 2007]
- x * 52000, native enzyme, SDS-PAGE, x * 55000, recombinant His-tagged enzyme, SDS-PAGE; Neospora caninum [Mueller 2008]
- x * 52800, calculated from amino acid sequence; Schistosoma japonicum [Cao 2014]
- x * 53000, SDS-PAGE; Rattus norvegicus [Hiroi 2006]

References:
[Shevchik 1994] Shevchik, V.E.; Condemine, G.; Robert-Baudouy, J. Characterization of DsbC, a periplasmic protein of Erwinia chrysantemi and Escherichia coli with disulfide isomerase activity (1994), EMBO J., 13, 2007-2012.
[Noiva 1994] Noiva, R. Enzymatic catalysis of disulfide formation (1994), Protein Expr. Purif., 5, 1-13.
[Koivunen 1999] Koivunen, P.; Pirneskoski, A.; Karvonen, P.; Ljung, J.; Helaakoski, T.; Notbohm, H.; Kivirikko, K.I. The acidic C-terminal domain of protein disulfide isomerase is not critical for the enzyme subunit function or for the chaperone or disulfide isomerase activities of the polypeptide (1999), EMBO J., 18, 65-74.
[Klappa 2000] Klappa, P.; Koivunen, P.; Pirneskoski, A.; Karvonen, P.; Ruddock, L.W.; Kivirikko, K.I.; Freedman, R.B. Mutations that destabilize the a' domain of human protein-disulfide isomerase indirectly affect peptide binding (2000), J. Biol. Chem., 275, 13213-13218.
[Pirneskoski 2004] Pirneskoski, A.; Klappa, P.; Lobell, M.; Williamson, R.A.; Byrne, L.; Alanen, H.I.; Salo, K.E.; Kivirikko, K.I.; Freedman, R.B.; Ruddock, L.W. Molecular characterization of the principal substrate binding site of the ubiquitous folding catalyst protein disulfide isomerase (2004), J. Biol. Chem., 279, 10374-10381.
[Lappi 2003] Lappi, A.K.; Lensink, M.F.; Alanen, H.I.; Salo, K.E.H.; Lobell, M.; Juffer, A.H.; Ruddock, L.W. A conserved arginine plays a role in the catalytic cycle of the protein disulphide isomerases (2003), J. Mol. Biol., 335, 283-295.
[Ruoppolo 2003] Ruoppolo, M.; Orru, S.; Talamo, F.; Ljung, J.; Pirneskoski, A.; Kivirikko, K.I.; Marino, G.; Koivunen, P. Mutations in domain a' of protein disulfide isomerase affect the folding pathway of bovine pancreatic ribonuclease A (2003), Protein Sci., 12, 939-952.
[Wilkinson 2004] Wilkinson, B.; Gilbert, H.F. Protein disulfide isomerase (2004), Biochim. Biophys. Acta, 1699, 35-44.
[Tian 2006] Tian, G.; Xiang, S.; Noiva, R.; Lennarz, W.J.; Schindelin, H. The crystal structure of yeast protein disulfide isomerase suggests cooperativity between its active sites (2006), Cell, 124, 61-73.
[Barnewitz 2004] Barnewitz, K.; Guo, C.; Sevvana, M.; Ma, Q.; Sheldrick, G.M.; S๖ling, H.D.; Ferrari, D.M. Mapping of a substrate binding site in the protein disulfide isomerase-related chaperone Wind based on protein function and crystal structure (2004), J. Biol. Chem., 279, 39829-39837.
[Tian 2004] Tian, R.; Li, S.J.; Wang, D.L.; Zhao, Z.; Liu, Y.; He, R.Q. The acidic C-terminal domain stabilizes the chaperone function of protein disulfide isomerase (2004), J. Biol. Chem., 279, 48830-48835.
[Xiao 2004] Xiao, R.; Wilkinson, B.; Solovyov, A.; Winther, J.R.; Holmgren, A.; Lundstrom-Ljung, J.; Gilbert, H.F. The contributions of protein disulfide isomerase and its homologues to oxidative protein folding in the yeast endoplasmic reticulum (2004), J. Biol. Chem., 279, 49780-49786.
[Rubotham 2005] Rubotham, J.; Woods, K.; Garcia-Salcedo, J.A.; Pays, E.; Nolan, D.P. Characterization of two protein disulfide isomerases from the endocytic pathway of bloodstream forms of Trypanosoma brucei (2005), J. Biol. Chem., 280, 10410-10418.
[Wilkinson 2005] Wilkinson, B.; Xiao, R.; Gilbert, H.F. A structural disulfide of yeast protein-disulfide isomerase destabilizes the active site disulfide of the N-terminal thioredoxin domain (2005), J. Biol. Chem., 280, 11483-11487.
[Li 2005] Li, S.J.; Hong, X.G.; Shi, Y.Y.; Li, H.; Wang, C.C. Annular arrangement and collaborative actions of four domains of protein disulfide isomerase - A small angle X-ray scattering study in solution (2005), J. Biol. Chem., 281, 6581-6588.
[Heras 2004] Heras, B.; Edeling, M.A.; Schirra, H.J.; Raina, S.; Martin, J.L. Crystal structures of the DsbG disulfide isomerase reveal an unstable disulfide (2004), Proc. Natl. Acad. Sci. USA, 101, 8876-8881.
[Maattanen 2006] Maattanen, P.; Kozlov, G.; Gehring, K.; Thomas, D.Y. ERp57 and PDI: multifunctional protein disulfide isomerases with similar domain architectures but differing substrate-partner associations (2006), Biochem. Cell Biol., 84, 881-889.
[Ado 2006] Ado, K.; Takeda, N.; Kikuchi, M.; Taniguchi, Y. The pressure effect on the structure and functions of protein disulfide isomerase (2006), Biochim. Biophys. Acta, 1764, 586-592.
[Winter 2007] Winter, A.D.; McCormack, G.; Page, A.P. Protein disulfide isomerase activity is essential for viability and extracellular matrix formation in the nematode Caenorhabditis elegans (2007), Dev. Biol., 308, 449-461.
[Hiroi 2006] Hiroi, T.; Okada, K.; Imaoka, S.; Osada, M.; Funae, Y. Bisphenol A binds to protein disulfide isomerase and inhibits its enzymatic and hormone-binding activities (2006), Endocrinology, 147, 2773-2780.
[Mueller 2008] Mueller, J.; Naguleswaran, A.; Mueller, N.; Hemphill, A. Neospora caninum: Functional inhibition of protein disulfide isomerase by the broad-spectrum anti-parasitic drug nitazoxanide and other thiazolides (2008), Exp. Parasitol., 118, 80-88.
[Pedone 2006] Pedone, E.; Limauro, D.; D'Alterio, R.; Rossi, M.; Bartolucci, S. Characterization of a multifunctional protein disulfide oxidoreductase from Sulfolobus solfataricus (2006), FEBS J., 273, 5407-5420.
[Wadahama 2007] Wadahama, H.; Kamauchi, S.; Ishimoto, M.; Kawada, T.; Urade, R. Protein disulfide isomerase family proteins involved in soybean protein biogenesis (2007), FEBS J., 274, 687-703.
[Knizetova 2006] Knizetova, P.; Vancova, I.; Kocakova, P.; Slovak, M.; Proost, P.; Kopacek, J. New member of the protein disulfide isomerase (PDI) family identified in Amblyomma variegatum tick (2006), Insect Biochem. Mol. Biol., 36, 943-953.
[Liao 2007] Liao, M.; Hatta, T.; Umemiya, R.; Huang, P.; Jia, H.; Gong, H.; Zhou, J.; Nishikawa, Y.; Xuan, X.; Fujisaki, K. Identification of three protein disulfide isomerase members from Haemaphysalis longicornis tick (2007), Insect Biochem. Mol. Biol., 37, 641-654.
[Mahajan 2006] Mahajan, B.; Noiva, R.; Yadava, A.; Zheng, H.; Majam, V.; Mohan, K.V.; Moch, J.K.; Haynes, J.D.; Nakhasi, H.; Kumar, S. Protein disulfide isomerase assisted protein folding in malaria parasites (2006), Int. J. Parasitol., 36, 1037-1048.
[Alanen 2006] Alanen, H.I.; Williamson, R.A.; Howard, M.J.; Hatahet, F.S.; Salo, K.E.; Kauppila, A.; Kellokumpu, S.; Ruddock, L.W. ERp27, a new non-catalytic endoplasmic reticulum-located human protein disulfide isomerase family member, interacts with ERp57 (2006), J. Biol. Chem., 281, 33727-33738.
[Gruber 2007] Gruber, C.W.; Cemazar, M.; Clark, R.J.; Horibe, T.; Renda, R.F.; Anderson, M.A.; Craik, D.J. A novel plant protein-disulfide isomerase involved in the oxidative folding of cystine knot defense proteins (2007), J. Biol. Chem., 282, 20435-20446.
[Kim 2006] Kim, S.J.; Choi, Y.S.; Kim, H.G.; Park, E.H.; Lim, C.J. Cloning, characterization and regulation of a protein disulfide isomerase from the fission yeast Schizosaccharomyces pombe (2006), Mol. Biol. Rep., 33, 187-196.
[Gowd 2007] Gowd, K.H.; Krishnan, K.S.; Balaram, P. Identification of Conus amadis disulfide isomerase: minimum sequence length of peptide fragments necessary for protein annotation (2007), Mol. Biosyst., 3, 554-566.
[Hong 2007] Hong, B.X.; Soong, L. Identification and enzymatic activities of four protein disulfide isomerase (PDI) isoforms of Leishmania amazonensis (2007), Parasitol. Res., 102, 437-446.
[Shimada 2007] Shimada, H.; Mochizuki, M.; Ogura, K.; Froehlich, J.E.; Osteryoung, K.W.; Shirano, Y.; Shibata, D.; Masuda, S.; Mori, K.; Takamiya, K. Arabidopsis cotyledon-specific chloroplast biogenesis factor CYO1 is a protein disulfide isomerase (2007), Plant Cell, 19, 3157-3169.
[Kozlov 2006] Kozlov, G.; Maattanen, P.; Schrag, J.D.; Pollock, S.; Cygler, M.; Nagar, B.; Thomas, D.Y.; Gehring, K. Crystal structure of the bb domains of the protein disulfide isomerase ERp57 (2006), Structure, 14, 1331-1339.
[Gruber 2006] Gruber, C.W.; Cemazar, M.; Heras, B.; Martin, J.L.; Craik, D.J. Protein disulfide isomerase: the structure of oxidative folding (2006), Trends Biochem. Sci., 31, 455-464.
[Fu 2009a] Fu, X.; Zhu, B.T. Human pancreas-specific protein disulfide isomerase homolog (PDIp) is redox-regulated through formation of an inter-subunit disulfide bond (2009), Arch. Biochem. Biophys., 485, 1-9.
[Gruber 2009] Gruber, C.W.; Cemazar, M.; Mechler, A.; Martin, L.L.; Craik, D.J. Biochemical and biophysical characterization of a novel plant protein disulfide isomerase (2009), Biopolymers, 92, 35-43.
[Kamauchi 2008] Kamauchi, S.; Wadahama, H.; Iwasaki, K.; Nakamoto, Y.; Nishizawa, K.; Ishimoto, M.; Kawada, T.; Urade, R. Molecular cloning and characterization of two soybean protein disulfide isomerases as molecular chaperones for seed storage proteins (2008), FEBS J., 275, 2644-2658.
[Wang 2009] Wang, L.; Li, S.J.; Sidhu, A.; Zhu, L.; Liang, Y.; Freedman, R.B.; Wang, C.C. Reconstitution of human Ero1-Lalpha/protein-disulfide isomerase oxidative folding pathway in vitro: position-dependent difference in role between the a and a' domains of protein disulfide isomerase (2009), J. Biol. Chem., 284, 199-206.
[Fu 2008] Fu, X.; Wang, P.; Zhu, B.T. Protein disulfide isomerase is a multifunctional regulator of estrogenic status in target cells (2008), J. Steroid Biochem. Mol. Biol., 112, 127-137.
[Fu 2010] Fu, X.M.; Zhu, B.T. Human pancreas-specific protein disulfide isomerase (PDIp) can function as a chaperone independently of its enzymatic activity by forming stable complexes with denatured substrate proteins (2010), Biochem. J., 429, 157-169.
[Akama 2010] Akama, K.; Horikoshi, T.; Sugiyama, A.; Nakahata, S.; Akitsu, A.; Niwa, N.; Intoh, A.; Kakui, Y.; Sugaya, M.; Takei, K.; Imaizumi, N.; Sato, T.; Matsumoto, R.; Iwahashi, H.; Kashiwabara, S.; Baba, T.; Nakamura, M.; Toda, T. Protein disulfide isomerase-P5, down-regulated in the final stage of boar epididymal sperm maturation, catalyzes disulfide formation to inhibit protein function in oxidative refolding of reduced denatured lysozyme (2010), Biochim. Biophys. Acta, 1804, 1272-1284.
[Ayala Yanez 2010] Ayala Yanez, R.; Conn, P.M. Protein disulfide isomerase chaperone ERP-57 decreases plasma membrane expression of the human GnRH receptor (2010), Cell Biochem. Funct., 28, 66-73.
[Huang 2009] Huang, T.S.; Olsvik, P.A.; Kr?vel, A.; Tung, H.S.; Torstensen, B.E. Stress-induced expression of protein disulfide isomerase associated 3 (PDIA3) in Atlantic salmon (Salmo salar L.) (2009), Comp. Biochem. Physiol. B, 154, 435-442.
[Lee 2010a] Lee, S.O.; Cho, K.; Cho, S.; Kim, I.; Oh, C.; Ahn, K. Protein disulphide isomerase is required for signal peptide peptidase-mediated protein degradation (2010), EMBO J., 29, 363-375.
[Denisov 2009] Denisov, A.Y.; Maeaettaenen, P.; Dabrowski, C.; Kozlov, G.; Thomas, D.Y.; Gehring, K. Solution structure of the bb domains of human protein disulfide isomerase (2009), FEBS J., 276, 1440-1449.
[Iwasaki 2009] Iwasaki, K.; Kamauchi, S.; Wadahama, H.; Ishimoto, M.; Kawada, T.; Urade, R. Molecular cloning and characterization of soybean protein disulfide isomerase family proteins with nonclassic active center motifs (2009), FEBS J., 276, 4130-4141.
[Novo 2009] Novo, C.; Martins, T.M.; Prata, S.; Lopes, A.; Armada, A. Gene sequencing, modelling and immunolocalization of the protein disulfide isomerase from Plasmodium chabaudi (2009), Int. J. Biol. Macromol., 45, 399-406.
[Okada 2010] Okada, K.; Hashimoto, S.; Imaoka, S. Biological functions of protein disulfide isomerase as a target of phenolic endocrine-disrupting chemicals (2010), J. Health Sci., 56, 1-13.
[Serve 2010] Serve, O.; Kamiya, Y.; Maeno, A.; Nakano, M.; Murakami, C.; Sasakawa, H.; Yamaguchi, Y.; Harada, T.; Kurimoto, E.; Yagi-Utsumi, M.; Iguchi, T.; Inaba, K.; Kikuchi, J.; Asami, O.; Kajino, T.; Oka, T.; Nakasako, M.; Kato, K. Redox-dependent domain rearrangement of protein disulfide isomerase coupled with exposure of its substrate-binding hydrophobic surface (2010), J. Mol. Biol., 396, 361-374.
[Kozlov 2009] Kozlov, G.; Maeaettaenen, P.; Schrag, J.D.; Hura, G.L.; Gabrielli, L.; Cygler, M.; Thomas, D.Y.; Gehring, K. Structure of the noncatalytic domains and global fold of the protein disulfide isomerase ERp72 (2009), Structure, 17, 651-659.
[Wang 2010] Wang, C.; Chen, S.; Wang, X.; Wang, L.; Wallis, A.K.; Freedman, R.B.; Wang, C.C. Plasticity of human protein disulfide isomerase: evidence for mobility around the X-linker region and its functional significance (2010), J. Biol. Chem., 285, 26788-26797.
[Fu 2011] Fu, X.; Wang, P.; Zhu, B. Characterization of the estradiol-binding site structure of human pancreas-specific protein disulfide isomerase: Indispensable role of the hydrogen bond between His278 and the estradiol 3-hydroxyl group (2011), Biochemistry, 50, 106-115.
[Filonova 2013] Filonova, A.; Haemsch, P.; Gebauer, C.; Weisheit, W.; Wagner, V. Protein disulfide isomerase 2 of Chlamydomonas reinhardtii is involved in circadian rhythm regulation (2013), Mol. Plant, 6, 1503-1517.
[Fan 2018] Fan, F.; Zhang, Y.; Wang, S.; Han, Y.; Wang, L.; Lu, D. Characterization of the oxidative protein folding activity of a unique plant oxidoreductase, Arabidopsis protein disulfide isomerase-11 (2018), Biochem. Biophys. Res. Commun., 495, 1041-1047 .
[Remelli 2017] Remelli, W.; Santabarbara, S.; Carbonera, D.; Bonomi, F.; Ceriotti, A.; Casazza, A.P. Iron binding properties of recombinant class a protein disulfide isomerase from Arabidopsis thaliana (2017), Biochemistry, 56, 2116-2125 .
[Kimura 2015] Kimura, S.; Higashino, Y.; Kitao, Y.; Masuda, T.; Urade, R. Expression and characterization of protein disulfide isomerase family proteins in bread wheat (2015), BMC Plant Biol., 15, 73 .
[Yuen 2016] Yuen, C.Y.; Shek, R.; Kang, B.H.; Matsumoto, K.; Cho, E.J.; Christopher, D.A. Arabidopsis protein disulfide isomerase-8 is a type I endoplasmic reticulum transmembrane protein with thiol-disulfide oxidase activity (2016), BMC Plant Biol., 16, 181 .
[Cao 2014] Cao, X.; Hong, Y.; Zhang, M.; Han, Y.; Wu, M.; Wang, X.; Guo, X.; Li, C.; Lu, K.; Li, H.; Fu, Z.; Lin, J. Cloning, expression and characterization of protein disulfide isomerase of Schistosoma japonicum (2014), Exp. Parasitol., 146, 43-51 .
[Caba 2018] Caba, C.; Khan, H.; Auld, J.; Ushioda, R.; Araki, K.; Nagata, K.; Mutus, B. Conserved residues Lys57 and Lys401 of protein disulfide isomerase maintain an active site conformation for optimal activity Implications for post-translational regulation (2018), Front. Mol. Biosci., 5, 18 .
[Cao 2017] Cao, P.; Wei, N.; Liu, G.; Wang, J.; Xu, Y.; Hu, S. Expression of wheat protein disulfide isomerase in Pichia pastoris and the properties of the recombinant enzyme (2017), Mod. Food Sci. Technol., 33, 77-84 .
[Wang 2015] Wang, S.; Park, S.; Kodali, V.K.; Han, J.; Yip, T.; Chen, Z.; Davidson, N.O.; Kaufman, R.J. Identification of protein disulfide isomerase 1 as a key isomerase for disulfide bond formation in apolipoprotein B100 (2015), Mol. Biol. Cell, 26, 594-604 .
[Yang 2014] Yang, S.; Wang, X.; Cui, L.; Ding, X.; Niu, L.; Yang, F.; Wang, C.; Wang, C.C.; Lou, J. Compact conformations of human protein disulfide isomerase (2014), PLoS ONE, 9, e103472 .
[Wang 2017] Wang, L.; Wang, X.; Ren, Z.; Tang, W.; Zou, Q.; Wang, J.; Chen, S.; Zhang, H.; Xu, A. Oxidative folding of conopeptides modified by Conus protein disulfide isomerase (2017), Protein J., 36, 407-416 .